spermidine biosynthesis I

Source: MetaCyc pathway diagram

Processes:
1. SAM + H+ => CO2 + dAdoMet
   catalysed by: S-adenosylmethionine decarboxylase (S-adenosylmethionine decarboxylase, α chain, S-adenosylmethionine decarboxylase, β chain) (needs or is activated by putrescine) (inhibited by semicarbazide, dAdoMet, brocresine, methylglyoxalbis(guanylhydrazone)); SpeD; b0120 (SpeDα, SpeDβ) (needs or is activated by Mn2+, Fe3+, pyruvate, Mg2+, Fe2+, Al3+, Co2+, Ca2+, Li+) (inhibited by 9-[6(RS)-C-carboxamido-5,6,7-trideoxy-β-D-ribo-octofuranosyl]-9H-purin-6-amine, 5'-[(3-aminopropyl)methylamino]-5'-deoxyadenosine, borohydride, 5'-[(3-aminopropyl)-amino]-5'-deoxyadenosine, 9-[6(S),9-diamino-5,6,7,8,9-pentadeoxy-β-D-ribo-nonafuranosyl]-9H-purin-6-amine, 5'-(dimethylsulfonio)-5'-deoxyadenosine, methylglyoxalbis(guanylhydrazone), phenylhydrazine, 9-[6(RS)-8-diamino-5,6,7,8-tetradeoxy-β-D-ribo-octofuranosyl]-9H-purin-6-amine, ethylglyoxalbis(guanylhydrazone), Zn2+, spermidine, cyanoborohydride, dAdoMet, 5'-(aminoiminomethyl)amino-5'-deoxyadenosine); S-adenosylmethionine decarboxylase
2. dAdoMet + putrescine <=> H+ + S-methyl-5'-thioadenosine + spermidine
   catalysed by: SpeE (inhibited by dicyclohexylamine, N-ethylmaleimide, spermidine, p-hydroxymercuribenzoate, S-adenosyl-1,8-diamino-3-thiooctane); SpeE; spermidine synthase

Identifier: BSUBPOLYAMSYN-PWY
